SEED subsystem: Di-Inositol-Phosphate biosynthesis

A scenario is the conversion of a defined substrate into a defined product. Each reaction list is pooled over the scenarios named above it and their alternative paths, so a single conversion may use only some of its reactions.

Scenario: Glucose6P to Inositol1P
  H2O + Inositol 1-phosphate => Phosphate + L-Inositol (EC 3.1.3.25)